EPM2A-DT (Homo sapiens): relations recorded in Comparative Toxicogenomics Database

EPM2A-DT is affected by benzo[a]pyrene [PMID 32234424]; perfluorooctanoic acid [PMID 36326898].